EC 2.8.2.26: quercetin-3-sulfate 3'-sulfotransferase

Reaction catalysed:
- quercetin 3-sulfate + 3'-phosphoadenylyl sulfate = quercetin 3,3'-bissulfate + adenosine 3',5'-bisphosphate + H(+)
Class: Transferases (EC 2.-.-.-) > Transferring sulfur-containing groups (EC 2.8.-.-) > Sulfotransferases (EC 2.8.2.-)
Rhea reactions: quercetin 3-sulfate + 3'-phosphoadenylyl sulfate = quercetin 3,3'-bissulfate + adenosine 3',5'-bisphosphate + H(+) (RHEA:22504)
